Prcc: innate immunity interactions
Curated in InnateDB. Organism: Mus musculus.

- Prcc interacts with Tal1 (physical association; Prcc dna). chromatin immunoprecipitation assay, hematopoietic progenitor cell, hematopoietic cell line, PMID 19346495
- Zfp322a interacts with Prcc (physical association; Prcc dna). chromatin immunoprecipitation array, embryonic stem cell line, PMID 24550733